MNXR176923: 2-hydroxy-1,4-benzoxazin-3-one monooxygenase

Reaction: DIBOA + NAD(P) + H2O = 2-hydroxy-2H-1,4-benzoxazin-3(4H)-one + NAD(P)H + O2
Not balanced or not checked.
Compounds:
- DIBOA (MNXM1108040; chebi:63558), C8H7NO4, charge 0, SMILES O=C1C(O)OC2=C(C=CC=C2)N1O
- NAD(P) (MNXM137; metacycM:NAD-P-OR-NOP), C21H25N7O14P2*, charge -1, SMILES [*]O[C@@H]1[C@H](O)[C@@H](COP(=O)([O-])OP(=O)([O-])OC[C@H]2O[C@@H]([N+]3=CC=CC(C(N)=O)=C3)[C@H](O)[C@@H]2O)O[C@H]1N1C=NC2=C(N)N=CN=C21
- H2O (WATER; mnx:WATER), H2O, charge 0, SMILES [H]O[H]
- 2-hydroxy-2H-1,4-benzoxazin-3(4H)-one (MNXM1426; chebi:63559), C8H7NO3, charge 0, SMILES O=C1NC2=C(C=CC=C2)OC1O
- NAD(P)H (MNXM162231; metacycM:NADH-P-OR-NOP), C21H26N7O14P2*, charge -2, SMILES [*]O[C@@H]1[C@H](O)[C@@H](COP(=O)([O-])OP(=O)([O-])OC[C@H]2O[C@@H](N3C=CCC(C(N)=O)=C3)[C@H](O)[C@@H]2O)O[C@H]1N1C=NC2=C1N=CN=C2N
- O2 (MNXM735438; chebi:15379), O2, charge 0, SMILES O=O
EC numbers: 1.14.13.140 (Transferred entry: 1.14.14.110)

The same reaction in each source database:
- ModelSEED rxn24192 (2-hydroxy-1,4-benzoxazin-3-one monooxygenase; RXN-6684.c): O2 + H+ + HBOA + NADH-P-OR-NOP = H2O + DIBOA + NAD-P-OR-NOP
